Pyridoxal 5'-phosphate salvage in Rhizobium johnstonii (strain DSM 114642 / LMG 32736 / 3841) (Rhizobium leguminosarum bv. viciae)

Class: Cofactor metabolism

Sub-pathway: pyridoxal 5'-phosphate from pyridoxamine 5'-phosphate
Step 1 of 1: Pyridoxine/pyridoxamine 5'-phosphate oxidase, gene pdxH (RL1014), UniProt Q1MKJ4, EC 1.4.3.5
  pyridoxamine 5'-phosphate + O2 + H2O = pyridoxal 5'-phosphate + H2O2 + NH4(+) [RHEA:15817]
  pyridoxine 5'-phosphate + O2 = pyridoxal 5'-phosphate + H2O2 [RHEA:15149]
  Cofactors: FMN
  Function: Catalyzes the oxidation of either pyridoxine 5'-phosphate (PNP) or pyridoxamine 5'-phosphate (PMP) into pyridoxal 5'-phosphate (PLP).
  Evidence for the pathway: by sequence model

Sub-pathway: pyridoxal 5'-phosphate from pyridoxine 5'-phosphate
Step 1 of 1: Pyridoxine/pyridoxamine 5'-phosphate oxidase, gene pdxH (RL1014), UniProt Q1MKJ4, EC 1.4.3.5
  pyridoxamine 5'-phosphate + O2 + H2O = pyridoxal 5'-phosphate + H2O2 + NH4(+) [RHEA:15817]
  pyridoxine 5'-phosphate + O2 = pyridoxal 5'-phosphate + H2O2 [RHEA:15149]
  Cofactors: FMN
  Function: Catalyzes the oxidation of either pyridoxine 5'-phosphate (PNP) or pyridoxamine 5'-phosphate (PMP) into pyridoxal 5'-phosphate (PLP).
  Evidence for the pathway: by sequence model
